taurine degradation II

Organisms with evidence: Paracoccus denitrificans
Source: MetaCyc

Identifier: PWY-1264
Pathway class: Taurine Degradation
Expected taxonomic range: Pseudomonadota

Reaction steps:
1. an oxidized unknown electron carrier + H2O + taurine => ammonium + a reduced unknown electron carrier + sulfoacetaldehyde (EC 1.4.99.2; TAURINE-DEHYDROGENASE-RXN)
   enzyme: taurine dehydrogenase, gene not recorded (protein taurine dehydrogenase subunit + taurine dehydrogenase subunit)
   enzyme: taurine dehydrogenase [Paracoccus denitrificans], encoded by tauY, tauX

Genes (2): tauY, tauX
